SNR83 (SGD:S000028468)
Organism: Saccharomyces cerevisiae S288C
Type: Gene Ontology causal activity model

Annotated activities:
- SNR83 acts in rRNA pseudouridine synthesis [mutant phenotype: PMID 15306656]
- SNR83 has rRNA pseudouridylation guide activity [match to sequence model: PMID 15306656]
Other statements:
- SNR83 (located in cytoplasm) [direct assay: PMID 31804585]
- SNR83 (located in nucleolus) [curator inference: PMID 15306656]
- SNR83 (part of box H/ACA snoRNP complex) [physical interaction: PMID 15923376]